Pathway figure: Analysis of Wheat Wax Regulation Mechanism by Liposome and Transcriptome
Paper: Analysis of Wheat Wax Regulation Mechanism by Liposome and Transcriptome. Hongwei Wen, et al. Front Genet. 2021;12:757920. PMC8687455, F7
Automatic matches of the figure's words to Homo sapiens gene names (unchecked): MGLL, ACY1, DGKA, TG

Caption: Metabolic pathway map of wax-related lipid synthesis in wheat epidermis. There are metabolic compounds in the box, red-marked enzymes are related to upregulated genes, green-marked enzymes are related to downregulated genes, and blue-marked enzymes are related to both upregulated and downregulated genes.
